A biosynthetic gene cluster
Organism: Streptomyces venezuelae (NCBI taxon 54571)
Biosynthetic class: PKS
Locus: NZ_CP018074.1, positions 519875-549437
Annotation: completeness unknown, quality questionable.

Genes, in cluster order
- vnz_RS02305 (WP_079179220.1; 465 aa, - strand): MFS transporter. predicted role: transport
- vnz_RS02310 (WP_015031689.1; 267 aa, - strand): enoyl-CoA hydratase-related protein. predicted role: biosynthetic, additional; domain order ECH
- vnz_RS02315 (WP_015031690.1; 231 aa, + strand): 4'-phosphopantetheinyl transferase superfamily protein. predicted role: biosynthetic, additional
- vnz_RS02320 (WP_015031691.1; 1325 aa, - strand): type I polyketide synthase. predicted role: biosynthetic; domain order PKS_Docking_Nterm - PKS_KS(Modular-KS) - PKS_AT - PKS_PP - Thioesterase; EC 2.3.1.39
- vnz_RS02325 (WP_015031692.1; 2236 aa, - strand): type I polyketide synthase. predicted role: biosynthetic; domain order CAL_domain - ACP - PKS_KS(Modular-KS) - PKS_AT - ACP - PKS_Docking_Cterm; EC 2.3.1.39
- vnz_RS02330 (WP_015031693.1; 425 aa, + strand): NAD(P)/FAD-dependent oxidoreductase. predicted role: biosynthetic, additional; domains DAO, Trp_halogenase; EC 1.-.-.-
- vnz_RS02335 (WP_015031694.1; 561 aa, + strand): tryptophan 7-halogenase. predicted role: biosynthetic, additional; domains Trp_halogenase
- vnz_RS02340 (WP_015031695.1; 175 aa, + strand): flavin reductase family protein. predicted role: biosynthetic, additional; EC 1.-.-.-
- vnz_RS02345 (WP_015031696.1; 216 aa, + strand): isochorismatase family protein. predicted role: biosynthetic, additional
- vnz_RS02350 (WP_051025816.1; 506 aa, + strand): MFS transporter. predicted role: transport
- vnz_RS02355 (WP_015031698.1; 949 aa, + strand): LuxR family transcriptional regulator. predicted role: regulatory
- vnz_RS02360 (WP_015031699.1; 361 aa, + strand): type III polyketide synthase. predicted role: biosynthetic; domains Chal_sti_synt_N, Chal_sti_synt_C
- vnz_RS02365 (WP_015031700.1; 236 aa, + strand): enoyl-CoA hydratase/isomerase family protein. predicted role: biosynthetic, additional; domain order ECH
- vnz_RS02370 (WP_106433808.1; 453 aa, + strand): enoyl-CoA hydratase/isomerase family protein. predicted role: biosynthetic, additional; domain order ECH
- vnz_RS02375 (WP_015031702.1; 577 aa, + strand): thiamine pyrophosphate-binding protein. predicted role: biosynthetic, additional; domains TPP_enzyme_N, TPP_enzyme_C
- vnz_RS02380 (WP_015031703.1; 486 aa, + strand): aldehyde dehydrogenase family protein. predicted role: biosynthetic, additional; domains Aldedh

References: PMID 27605017, doi:10.1002/cbic.201600396

This cluster makes Venemycin (MIBiG BGC0001819).

Compounds
- Venemycin: C11H8O5, 220.0372 Da; SMILES O=C1C=C(O)C=C(C2=CC(O)=CC(O)=C2)O1; structure evidence: NMR [doi:10.1002/cbic.201600396]; Mass spectrometry [doi:10.1002/cbic.201600396]; database ids npatlas:NPA028319